Pathway: GMP biosynthesis
Organism: Salmonella dublin (strain CT_02021853)

Class: Purine metabolism

Sub-pathway: GMP from XMP (L-Gln route)
Step 1 of 1: GMP synthase [glutamine-hydrolyzing], gene guaA (SeD_A2875), UniProt B5FR52, EC 6.3.5.2
  XMP + L-glutamine + ATP + H2O = GMP + L-glutamate + AMP + diphosphate + 2 H(+) [RHEA:11680]
  Evidence for the pathway: by sequence model
